NAA10
Type: protein
Organism: Homo sapiens
Identifier: P41227
Protein name: N-alpha-acetyltransferase 10

Targets:
- NAA10 is a component of NatA (complex). PMID 15496142
- NAA10 is a component of NatA- NAA10-NAA16 variant (complex). 16638120|30054468|19480662